A lipid-related gene of Caenorhabditis elegans (LIPID MAPS Proteome Database).

Catalytic Activity: Palmitoyl-CoA + [protein]-L-cysteine = [protein]-S-palmitoyl-L-cysteine + CoA.
Similarity: Belongs to the DHHC palmitoyltransferase family.
Similarity: Contains 1 DHHC-type zinc finger.
Similarity: Contains DHHC-type zinc finger.
GO function: protein-cysteine S-palmitoyltransferase activity (IEA); zinc ion binding (IEA)
GO component: integral component of membrane (IEA)
Domains: Zinc finger, DHHC-type, palmitoyltransferase

Together, these records describe M18.8, Protein M18.8 (Caenorhabditis elegans).